Automatic matches of the figure's words to Homo sapiens gene names (unchecked): CP, TIMP1, TNFRSF11B, IL16, AR, TGFB1, IL10, IL7, IL15, TNFRSF1A, CXCL13, CXCL8, ICAM1, IGFBP4, TGFB3, CCL4, GDF15, EGFR, IGFBP3, NGFR, TNF, BMP5, CSF2, LTBR, LTA, IGFBP6, PROK1, CCL24, BMP4, PIGF, IGFBP2, CCL1, FLT4, IGFBP1, CCL15, CXCL9, BMP7, CCL2, IL6, IL13, TIMP2, CCL5, KIT, GH1, IL4, IL11, HMGB1

Caption: Representation of proteins involved in neuroinflammation signaling pathways and their connections with IL-17 and HMGB1 signaling (figure was created using Ingenuity Pathway Analysis (IPA), QIAGEN).
Paper: Unraveling the Signaling Secretome of Platelet-Rich Plasma: Towards a Better Understanding of Its Therapeutic Potential in Knee Osteoarthritis. Cristina Del Amo, et al. J Clin Med. 2022 Feb;11(3):473. PMC8836812, F4
Pathway figure: Unraveling the Signaling Secretome of Platelet-Rich Plasma: Towards a Better Understanding of Its Therapeutic Potential in Knee Osteoarthritis
